Organism: Arabidopsis thaliana
Source: PlantGSEA

Genes (479):
AAC2, AAE12, ABCB26, ABCI12, ABCI7, ACD32.1, ACHT2, ACL, ACR7, ADG1, ADSS, AGD13, AGD2, AGL20, AK-HSDH I, AlaAT1, AMK2, AMY2, AOC1, AOP3, AOR, AOS, APC1, APG1, APK,
APR1, ARASP, AT1G01570, AT1G03990, AT1G04350, AT1G09490, AT1G11960, AT1G12250, AT1G13610, AT1G13650, AT1G14250, AT1G15870, AT1G16080, AT1G18060, AT1G18210, AT1G20030, AT1G21060, AT1G21350, AT1G23130, AT1G23180, AT1G23270, AT1G23840, AT1G24140, AT1G24330, AT1G26690,
AT1G29040, AT1G29700, AT1G31250, AT1G33970, AT1G34420, AT1G34560, AT1G35560, AT1G47980, AT1G51000, AT1G52510, AT1G56190, AT1G56300, AT1G56500, AT1G59790, AT1G59960, AT1G60590, AT1G61190, AT1G62320, AT1G63610, AT1G65870, AT1G65900, AT1G66080, AT1G66090, AT1G67865, AT1G68430,
AT1G70820, AT1G71290, AT1G72640, AT1G72940, AT1G73210, AT1G73325, AT1G74440, AT1G74730, AT1G75280, AT1G76620, AT1G77090, AT1G77670, AT1G78140, AT1G78620, AT1G78915, AT1G80380, AT1G80450, AT2G04400, AT2G04700, AT2G14290, AT2G17660, AT2G19970, AT2G20270, AT2G20870, AT2G20920,
AT2G23300, AT2G25890, AT2G27290, AT2G30810, AT2G30820, AT2G31040, AT2G32190, AT2G32880, AT2G33850, AT2G34120, AT2G34810, AT2G35070, AT2G35840, AT2G36970, AT2G37240, AT2G40460, AT2G40520, AT2G42560, AT2G42760, AT2G43530, AT2G43560, AT2G46100, AT3G01830, AT3G03580, AT3G03890,
AT3G05730, AT3G06880, AT3G07720, AT3G14060, AT3G14520, AT3G14740, AT3G15110, AT3G15520, AT3G16280, AT3G18330, AT3G18560, AT3G19800, AT3G23840, AT3G25570, AT3G25600, AT3G25870, AT3G27110, AT3G28270, AT3G28510, AT3G28520, AT3G43990, AT3G44630, AT3G44840, AT3G44970, AT3G46490,
AT3G47250, AT3G50910, AT3G53190, AT3G55840, AT3G57020, AT3G57640, AT3G58920, AT3G58940, AT3G59340, AT3G60690, AT3G61170, AT3G62530, AT4G00320, AT4G00670, AT4G01700, AT4G01990, AT4G02530, AT4G02630, AT4G04790, AT4G04980, AT4G10000, AT4G10300, AT4G11570, AT4G13490, AT4G15790,
AT4G17240, AT4G17250, AT4G18740, AT4G18810, AT4G19530, AT4G20760, AT4G20860, AT4G21170, AT4G21780, AT4G24380, AT4G24780, AT4G24930, AT4G25210, AT4G25290, AT4G27560, AT4G27570, AT4G28025, AT4G28780, AT4G29400, AT4G30993, AT4G31480, AT4G36510, AT4G36530, AT4G36700, AT5G01260,
AT5G01870, AT5G02160, AT5G02940, AT5G02950, AT5G06590, AT5G07020, AT5G08760, AT5G11880, AT5G16010, AT5G19370, AT5G22190, AT5G22440, AT5G22620, AT5G22890, AT5G23820, AT5G23850, AT5G24060, AT5G24210, AT5G35170, AT5G35475, AT5G35735, AT5G36790, AT5G36920, AT5G38510, AT5G41900,
AT5G43420, AT5G44720, AT5G45850, AT5G46510, AT5G48470, AT5G50740, AT5G50890, AT5G51000, AT5G52410, AT5G52580, AT5G52690, AT5G52810, AT5G52970, AT5G56810, AT5G58120, AT5G59070, AT5G59250, AT5G60130, AT5G63700, AT5G64460, AT5G64850, AT5G66230, ATHM2, AtIPCS1, ATL15,
ATLP-1, ATP-PRT2, ATPD, BAT5, BCAT3, BCB, BGLU18, BLH1, BNQ2, CA1, CA2, CB5-C, CDC20.2, CDSP32, CGLD27, CGR3, ChlAKR, CIPK20, CIPK9, CLPB3, COBL8, CPK15, cPT4, CRB, CRK11,
CRL, CSP41A, CT-BMY, CUTA, CYP710A2, CYP71A21, CYP71B26, CYP79F1, CYP83A1, CYP94B3, DBE1, DEG1, DHS2, DiT1, DL1C, DRT112, ECS1, ELI3-1, ENODL15, ENT6, ERF2, ERF53, ESM1, ESP, EXPA5,
FBA5, FBA7, FBP, FC2, FLA11, FLR1, FLS1, FMO GS-OX2, FMO GS-OX3, FNR1, FRO3, FTSZ1-1, FTSZ2-1, FTSZ2-2, GAI, GAPA-2, GAPB, GATA23, GATA7, GBF6, GGP1, GGR, GGT1, GGT4, GLB1,
GLDP1, GLTP3, GLYR1, GOX1, GPX1, GRP9, GRXC2, GS2, GSR2, GSTT2, GSTU20, GTR1, HCEF1, HCF164, HCT, HIPP22, HOS3-1, HPR, HSP60, HSP70, IDH-IV, IMPL1, IPMI1, IPMI2, ISPD,
ISPF, JAZ12, JAZ5, KAT5, KEA1, KINESIN-12B, KMS1, LOX2, LPA3, LSMT-L, MAM1, MBD11, MBP2, MEB2, MIOX1, MIPS3, MLP423, MRL7, MSRB2, MT1C, mtLPD1, MYB102, MYB28, MYB52, MYB95,
MYR2, NATA1, NdhN, NP2, NS1, NSI, NSL1, OEP6, OHP2, ORG1, PAL1, PAO1, PCNA1, PETC, PGIP2, PGL34, PGM, PGR5-LIKE A, PKp3, PKS2, PME5, PMSR2, PMSR4, PnsB1, Pnsl5,
POR C, PP2-A1, PP2-B7, PPH, PPL1, PR5, PREP1, PRPL11, PRXIIF, PRXQ, PSAE-1, PSAN, PSB28, PSBO2, PSBP-1, PSBQ-2, PSI-P, PSK5, PTAC15, RBL7, RCA, RECA1, RLP54, RP1, RPA,
RPP1, SAL1, SBP2, SBT4.13, SCAR4, scpl46, SDG16, SEP1, SFP1, SFP2, SHM1, SIP2, SIP4, SK2, SNRK2-8, SOFL1, SPL13B, SQE3, SRO2, SRX, SUE4, SVL2, SWEET17, SYP111, TAPX,
TGG2, THI1, THM1, TIC21, TINY2, TIP2;2, TLP18.3, TRP1, TRX z, TRXF1, TSA1, TSB2, UGLYAH, UGT71B1, UGT78D1, UGT84A3, UMAMIT46, UNE10, UPS2, UTR1, VAR2, VIM1, WRR4, XYP1, YCF37,
ZAR1, ZF14, ZFN1, ZKT

Gene list: MA_COTYLEDON_LIGHT_UP
Light up-regulated  in Cot (TableS6 PubmedID:15888681)
Collection: Literature
